Possible Homo sapiens genes, matched automatically to the figure's text: GRB2, GAB1, PDK1, TSC2, TSC1, NGF, BAD

Caption: Pathway and function of NTRK gene.
Paper: NTRK Fusion in Non-Small Cell Lung Cancer: Diagnosis, Therapy, and TRK Inhibitor Resistance. Fangfang Liu, et al. Front Oncol. 2022;12:864666. PMC8968138, F1
Pathway figure: NTRK Fusion in Non-Small Cell Lung Cancer: Diagnosis, Therapy, and TRK Inhibitor Resistance
